Clorobiocin (cpd08823) in ModelSEED biochemistry

formula C35H36ClN2O11, charge -1, mass 695.0; SMILES CO[C@@H]1[C@@H](OC(=O)c2ccc(C)[nH]2)[C@@H](O)[C@H](Oc2ccc3c(=O)c(NC(=O)c4ccc(O)c(CC=C(C)C)c4)c([O-])oc3c2Cl)OC1(C)C; InChIKey NOLDNICYUPLDOY-LFLQOBSNSA-M

Synonyms: Chlorobiocin

KEGG C12032; MetaCyc CPD-15421

Formed in:
- Novclobiocin 104 + 5-Methyl-pyrrole-2-carboxyl-[pcp] <=> Clorobiocin (rxn07167)
- Novclobiocin 104 + Pyrrole-2-carboxyl-[pcp] <=> Clorobiocin (rxn39768)
- S-Adenosyl-L-methionine + Methylcobalamin + 5'''-demethylclorobiocin <=> L-Methionine + 5'-Deoxyadenosine + Clorobiocin + cob(III)alamin (rxn60179)